MicroRNAs in the pathophysiology of addiction
Role of microRNAs in the pathophysiology of addiction. Austin M. Gowen, et al. Wiley Interdiscip Rev RNA. ;12(3):e1637-e1637. PMC8026578, F2

The underlying genes in the drug addiction pathway in relation to miRNAs experimentally linked to these genes have been mapped using Cytoscape. There are many more non-confirmed miRNAs that are putatively targeting these genes, but for the sake of validity and simplicity the map has been limited to those that were confirmed by miRPathDB to have experimental validity linking them to impacting these genes. The miRNAs which have experimental data linking them to a drug of abuse mentioned in this article have been denoted with a number according to the key above: (1) METH, (2) cocaine, (3) nicotine, (4) oxycodone, (5) morphine/heroin, (6) alcohol

Text mining of the figure suggests these Homo sapiens genes: ARAF, ADCY1, GRIA2, GNAS, ACTG1, GNAI1, CREB1, CALM1, RAP1B, PRKCB, MAP2K1, MIR466, ACTB, PPP1CB, PRKACA, MIR4643, MAPK3, PPP1CC, CAMK2A, MIR3134, MIR4253, MIR4261, GRM1, MAPK1, RAF1, CALM2, MIR1268A, MIR1268B, MIR1261, PRKACB, RAP1A
